MNXR175853: RXN-10860.c

Reaction: beta-D-glucose + BE 13793C = ED 110 + H2O
Mass and charge balanced.

The same reaction in each source database:
- ModelSEED rxn21165 (RXN-10860.c): beta-D-Glucose + BE 13793C = H2O + ED 110
